Reaction: an L-alpha-amino acid (MNXM381) + 3-phenylpyruvate (MNXM730221) = 2-Oxo acid (MNXM730326) + L-phenylalanine (MNXM741664)
Not balanced or not checked.

The same reaction in each source database:
- ModelSEED: L-Phenylalanine + 2-Oxo acid = Phenylpyruvate + L-Amino acid

Names: L-phenylalanine:2-oxo-acid aminotransferase

Source identifiers: ModelSEED rxn40283
MetaNetX MNXR183423
